Pathway: 3-phenylpropanoate degradation
Organism: Cupriavidus pinatubonensis (strain JMP 134 / LMG 1197) (Cupriavidus necator (strain JMP 134))

Class: Aromatic compound metabolism

Member: 3-(3-hydroxy-phenyl)propionate/3-hydroxycinnamic acid hydroxylase, gene mhpA (Reut_A0270), UniProt Q476N1, EC 1.14.13.127
  3-(3-hydroxyphenyl)propanoate + NADH + O2 + H(+) = 3-(2,3-dihydroxyphenyl)propanoate + NAD(+) + H2O [RHEA:24785]
  (2E)-3-(3-hydroxyphenyl)prop-2-enoate + NADH + O2 + H(+) = (2E)-3-(2,3-dihydroxyphenyl)prop-2-enoate + NAD(+) + H2O [RHEA:27846]
  Cofactors: FAD
  Function: Catalyzes the insertion of one atom of molecular oxygen into position 2 of the phenyl ring of 3-(3-hydroxyphenyl)propionate (3-HPP) and hydroxycinnamic acid (3HCI).
  Evidence for the pathway: by sequence model
Member: 2,3-dihydroxyphenylpropionate/2,3-dihydroxicinnamic acid 1,2-dioxygenase, gene mhpB (Reut_A0271), UniProt Q476N0, EC 1.13.11.16
  3-(2,3-dihydroxyphenyl)propanoate + O2 = (2Z,4E)-2-hydroxy-6-oxonona-2,4-dienedioate + H(+) [RHEA:23840]
  (2E)-3-(2,3-dihydroxyphenyl)prop-2-enoate + O2 = (2Z,4E,7E)-2-hydroxy-6-oxonona-2,4,7-trienedioate + H(+) [RHEA:25054]
  Cofactors: Fe(2+)
  Function: Catalyzes the non-heme iron(II)-dependent oxidative cleavage of 2,3-dihydroxyphenylpropionic acid and 2,3-dihydroxicinnamic acid into 2-hydroxy-6-ketononadienedioate and 2-hydroxy-6-ketononatrienedioate, respectively.
  Evidence for the pathway: by sequence model
Member: 2-hydroxy-6-oxononadienedioate/2-hydroxy-6-oxononatrienedioate hydrolase, gene mhpC (Reut_A0274), UniProt Q476M7, EC 3.7.1.14
  (2Z,4E)-2-hydroxy-6-oxonona-2,4-dienedioate + H2O = (2Z)-2-hydroxypenta-2,4-dienoate + succinate + H(+) [RHEA:34187]
  (2Z,4E,7E)-2-hydroxy-6-oxonona-2,4,7-trienedioate + H2O = (2Z)-2-hydroxypenta-2,4-dienoate + fumarate + H(+) [RHEA:34191]
  Evidence for the pathway: by sequence model
